Reaction: 2 S-adenosyl-L-homocysteine + Co-precorrin-8X + CO2 + H(+) = 2 S-adenosyl-L-methionine + Co-precorrin-6B
Mass and charge balanced.
Compounds:
- S-adenosyl-L-homocysteine (MNXM1102167; chebi:57856), C14H20N6O5S, charge 0, SMILES NC1=NC=NC2=C1N=CN2[C@@H]1O[C@H](CSCC[C@H]([NH3+])C(=O)[O-])[C@@H](O)[C@H]1O
- Co-precorrin-8X (MNXM1107793; chebi:70792), C45H52CoN4O14, charge -6, SMILES CC1=C2[C@@H](CCC(=O)[O-])[C@](C)(CC(=O)[O-])[C@]3(C)[C@H]4[C@H](CC(=O)[O-])[C@@](C)(CCC(=O)[O-])C5=[N+]4[Co-2]4(N23)[N+]2=C1[C@@](C)(CC(=O)[O-])C(CCC(=O)[O-])=C2C[C@@]1(C)C(C)=C(CCC(=O)[O-])C(=[N+]14)C5C
- CO2 (MNXM13; chebi:16526), CO2, charge 0, SMILES O=C=O
- H(+) (MNXM1; mnx:PROTON), H, charge 1, SMILES [H+]
- S-adenosyl-L-methionine (MNXM1363767; chebi:59789), C15H23N6O5S, charge 1, SMILES C[S+](CC[C@H]([NH3+])C(=O)[O-])C[C@H]1O[C@@H](N2C=NC3=C2N=CN=C3N)[C@H](O)[C@@H]1O
- Co-precorrin-6B (MNXM733197; chebi:72780), C44H47CoN4O16, charge -7, SMILES C[C@]1(CC(=O)[O-])C(CCC(=O)[O-])=C2C[C@@]3(C)C(CC(=O)[O-])=C(CCC(=O)[O-])C4=[N+]3[Co-2]35N6C(=CC1=[N+]23)[C@@H](CCC(=O)[O-])[C@](C)(CC(=O)[O-])[C@]6(C)[C@H]1[C@H](CC(=O)[O-])[C@@](C)(CCC(=O)[O-])C(=[N+]15)C4

The same reaction in each source database:
- KEGG: Cobalt-dihydro-precorrin 6 + 2 S-Adenosyl-L-methionine <=> Cobalt-precorrin 8 + 2 S-Adenosyl-L-homocysteine + CO2
- ModelSEED: 2 S-Adenosyl-L-methionine + Cobalt-precorrin 6B = CO2 + 2 S-Adenosyl-homocysteine + H+ + Cobalt-precorrin 8

Names: R05813; precorrin-6Y C5,15-methyltransferase (decarboxylating); precorrin-6B C(5,15)-methyltransferase (decarboxylating)
EC numbers: 2.1.1.132 (precorrin-6B C(5,15)-methyltransferase (decarboxylating))
Source identifiers: KEGG R05813, ModelSEED rxn04051
MetaNetX MNXR153259
